ATP6V1G1: innate immunity interactions
Curated in InnateDB. Organism: Homo sapiens.

APP interacts with ATP6V1G1 (physical association). protein array, PMID 21832049